Relations of Homo sapiens CCDC86 in PhosphoSitePlus, through Pathway Commons

CCDC86 has its phosphorylation controlled by AURKB [PMID 20068231, 21712546, 21857030, 22267324, 22617229, 23749302 and 3 more].